Pacsin1: innate immunity interactions
Curated in InnateDB. Organism: Mus musculus.

- Egr2 interacts with Pacsin1 (physical association; Pacsin1 dna). chromatin immunoprecipitation assay, CD4-positive helper T cell, lymphoid tissue, PMID 23548837